Pathway: L-leucine biosynthesis
Organism: Sediminispirochaeta smaragdinae (strain DSM 11293 / JCM 15392 / SEBR 4228) (Spirochaeta smaragdinae)

Class: Amino-acid biosynthesis

Sub-pathway: L-leucine from 3-methyl-2-oxobutanoate
Step 1 of 4: 2-isopropylmalate synthase, gene leuA (Spirs_1609), UniProt E1R5X1, EC 2.3.3.13
  3-methyl-2-oxobutanoate + acetyl-CoA + H2O = (2S)-2-isopropylmalate + CoA + H(+) [RHEA:21524]
  Cofactors: Mn(2+)
  Location: Cytoplasm
  Function: Catalyzes the condensation of the acetyl group of acetyl-CoA with 3-methyl-2-oxobutanoate (2-ketoisovalerate) to form 3-carboxy-3-hydroxy-4-methylpentanoate (2-isopropylmalate).
  Evidence for the pathway: by sequence model
